L-methionine biosynthesis via de novo pathway in Symbiobacterium thermophilum (strain DSM 24528 / JCM 14929 / IAM 14863 / T)

Class: Amino-acid biosynthesis

Sub-pathway: O-acetyl-L-homoserine from L-homoserine
Step 1 of 1: Homoserine O-acetyltransferase, gene metXA (STH1685), UniProt Q67NS3, EC 2.3.1.31
  L-homoserine + acetyl-CoA = O-acetyl-L-homoserine + CoA [RHEA:13701]
  Location: Cytoplasm
  Function: Transfers an acetyl group from acetyl-CoA to L-homoserine, forming acetyl-L-homoserine.
  Evidence for the pathway: by sequence model
